DMRTC1 (Homo sapiens): relations recorded in Comparative Toxicogenomics Database

DMRTC1 is affected by Resveratrol [PMID 23557933]; aflatoxin B1 [PMID 27153756]; all-trans-retinoic acid [PMID 23724009]; atrazine [PMID 22378314]; silicon dioxide [PMID 25895662]; valproic acid [PMID 29154799].